One subsystem of Torres2019 - Contextualized P. pastoris GSMM under glucose growth and various oxygenation levels (BioModels MODEL1910040001), a genome-scale metabolic model of Komagataella pastoris: 61 reactions and 44 genes.

1. L-phenylalanine:pyruvate aminotransferase, EC 2.6.1.58
   Pyruvate + L-Phenylalanine <-> L-Alanine + Phenylpyruvate  (cytosol)
   Genes: COBRAProtein45 [PAS_chr4_0147] or COBRAProtein42 [PAS_chr1-1_0200] or COBRAProtein43 [PAS_chr1-4_0608] or COBRAProtein44 [PAS_chr2-1_0684] or COBRAProtein46 [PAS_chr4_0974]

2. L-tyrosine:pyruvate aminotransferase, EC 2.6.1.58
   Pyruvate + L-Tyrosine <-> L-Alanine + 3-(4-Hydroxyphenyl)pyruvate  (cytosol)
   Genes: COBRAProtein45 [PAS_chr4_0147] or COBRAProtein42 [PAS_chr1-1_0200] or COBRAProtein43 [PAS_chr1-4_0608] or COBRAProtein44 [PAS_chr2-1_0684] or COBRAProtein46 [PAS_chr4_0974]

3. 4-Hydroxyphenylpyruvate:oxygen oxidoreductase, EC 1.13.11.27
   Oxygen + 3-(4-Hydroxyphenyl)pyruvate -> CO2 + Homogentisate  (cytosol)
   Genes: COBRAProtein575 [PAS_chr4_0335]

4. Homogentisate:oxygen 1,2-oxidoreductase (decyclizing), EC 1.13.11.5
   Oxygen + Homogentisate -> H+ + 4-Maleylacetoacetate  (cytosol)

5. maleylacetoacetate isomerase, EC 5.2.1.2
   4-Maleylacetoacetate -> 4-Fumarylacetoacetate  (cytosol)

6. fumarylacetoacetase, EC 3.7.1.2
   H2O + 4-Fumarylacetoacetate -> H+ + Fumarate + Acetoacetate  (cytosol)
   Genes: COBRAProtein579 [PAS_chr1-1_0164]

7. tyrosine transaminase, irreversible, EC 2.6.1.1
   L-Glutamate + 3-(4-Hydroxyphenyl)pyruvate -> 2-Oxoglutarate + L-Tyrosine  (cytosol)
   Genes: COBRAProtein43 [PAS_chr1-4_0608] or COBRAProtein45 [PAS_chr4_0147] or COBRAProtein46 [PAS_chr4_0974]

8. tryptophan transaminase, EC 2.6.1.27
   2-Oxoglutarate + L-Tryptophan <-> L-Glutamate + Indolepyruvate  (cytosol)
   Genes: COBRAProtein43 [PAS_chr1-4_0608] or COBRAProtein45 [PAS_chr4_0147]

9. phenylalanine transaminase, EC 2.6.1.1
   2-Oxoglutarate + L-Phenylalanine <-> L-Glutamate + Phenylpyruvate  (cytosol)
   Genes: COBRAProtein43 [PAS_chr1-4_0608] or COBRAProtein45 [PAS_chr4_0147]

10. Phenylpyruvate decarboxylase, EC 4.1.1.43
   H+ + Phenylpyruvate -> CO2 + Phenylacetaldehyde  (cytosol)
   Genes: COBRAProtein213 [PAS_chr3_0188] or COBRAProtein212 [PAS_chr3_0095] or COBRAProtein995 [PAS_chr4_0314]

11. aldehyde dehydrogenase (phenylacetaldehyde, NAD), EC 1.2.1.5
   H2O + NAD+ + Phenylacetaldehyde -> 2 H+ + NADH + Phenylacetate  (cytosol)
   Genes: COBRAProtein340 [PAS_chr2-1_0453]

12. unclear reaction
   Phenylacetate -> 4-Hydroxyphenylacetate  (cytosol) Closed in the default model.

13. 4-hydroxyphenylacetate,NADH:oxygen oxidoreductase, EC 1.14.13.18
   H+ + Oxygen + NADH + 4-Hydroxyphenylacetate -> H2O + NAD+ + Homogentisate  (cytosol)

14. Indole-3-pyruvate decarboxylase, EC 4.1.1.74
   H+ + Indolepyruvate <-> CO2 + Indole-3-acetaldehyde  (cytosol)
   Genes: COBRAProtein213 [PAS_chr3_0188] or COBRAProtein212 [PAS_chr3_0095]

15. aldehyde dehydrogenase (indole-3-acetaldehyde, NADP), EC 1.2.1.5
   H2O + NADP + Indole-3-acetaldehyde -> 2 H+ + NADPH + Indole-3-acetate  (cytosol)
   Genes: COBRAProtein133 [PAS_chr2-1_0506] or COBRAProtein134 [PAS_chr3_0987] or COBRAProtein135 [PAS_chr4_0043] or COBRAProtein136 [PAS_chr4_0470]

16. L-Kynurenine:2-oxoglutarate aminotransferase, EC 2.6.1.7
   2-Oxoglutarate + L-Kynurenine -> L-Glutamate + 4-(2-Aminophenyl)-2,4-dioxobutanoate  (cytosol)
   Genes: COBRAProtein412 [PAS_chr3_1132]

17. 2-deoxy-D-arabino-heptulosonate 7-phosphate synthetase, mitochondrial, EC 4.1.2.15
   H2O + Phosphoenolpyruvate + D-Erythrose 4-phosphate -> Phosphate + 2-Dehydro-3-deoxy-D-arabino-heptonate 7-phosphate  (mitochondria)

18. diamine transaminase, EC 2.6.1.29
   Acetyl-CoA + Spermine -> H+ + CoA + N1-Acetylspermine  (cytosol)

19. Spermidine acetyltransferase, EC 2.3.1.57
   Acetyl-CoA + Spermidine -> H+ + CoA + N1-Acetylspermidine  (cytosol)

20. aldehyde dehydrogenase (indole-3-acetaldehyde, NAD), mitochondrial, EC 1.2.1.3
   H2O + NAD+ + Indole-3-acetaldehyde -> 2 H+ + NADH + Indole-3-acetate  (mitochondria)
   Genes: COBRAProtein133 [PAS_chr2-1_0506] or COBRAProtein134 [PAS_chr3_0987] or COBRAProtein135 [PAS_chr4_0043] or COBRAProtein136 [PAS_chr4_0470]

21. aldehyde dehydrogenase (indole-3-acetaldehyde, NADP), mitochondrial, EC 1.2.1.5
   H2O + NADP + Indole-3-acetaldehyde -> 2 H+ + NADPH + Indole-3-acetate  (mitochondria)
   Genes: COBRAProtein133 [PAS_chr2-1_0506] or COBRAProtein134 [PAS_chr3_0987] or COBRAProtein135 [PAS_chr4_0043] or COBRAProtein136 [PAS_chr4_0470]

22. amidase, EC 3.5.1.4
   H2O + 2-Phenylacetamide -> Ammonium + Phenylacetate  (cytosol)
   Genes: COBRAProtein140 [PAS_chr3_0283]

23. tyrosine transaminase, irreversible (mitochondrial), EC 2.6.1.1, 2.6.1.5, 2.6.1.57
   L-Glutamate + 3-(4-Hydroxyphenyl)pyruvate -> 2-Oxoglutarate + L-Tyrosine  (mitochondria)
   Genes: COBRAProtein42 [PAS_chr1-1_0200]

24. tyrosine transaminase, irreversible (peroxisomal), EC 2.6.1.1, 2.6.1.5, 2.6.1.57
   L-Glutamate + 3-(4-Hydroxyphenyl)pyruvate -> 2-Oxoglutarate + L-Tyrosine  (peroxisome)
   Genes: COBRAProtein46 [PAS_chr4_0974]

25. N-formyltyrosine oxidase
   H+ + NADPH + 2 N-Formyl-L-tyrosine -> NADP + N,N-bisformyl-dityrosine  (cytosol)
   Genes: COBRAProtein323 [PAS_chr4_0806] or COBRAProtein304 [PAS_chr3_0957]

26. 5-Hydroxyindoleacetaldehyde:oxygen oxidoreductase, EC 1.2.3.1
   H2O + Oxygen + 5-Hydroxyindoleacetaldehyde -> H+ + H2O2 + 5-Hydroxyindoleacetate  (cytosol)

27. 5-Hydroxyindoleacetaldehyde:NAD+ oxidoreductase, EC 1.2.1.3
   H2O + NAD+ + 5-Hydroxyindoleacetaldehyde -> 2 H+ + NADH + 5-Hydroxyindoleacetate  (cytosol)
   Genes: COBRAProtein334 [PAS_chr1-4_0064]

28. Methylamine oxidase, EC 1.4.3.21
   H2O + Oxygen + Methylamine -> Ammonium + H2O2 + Formaldehyde  (cytosol)
   Genes: COBRAProtein422 [PAS_chr2-1_0307] or COBRAProtein423 [PAS_chr4_0621] or COBRAProtein421 [PAS_chr1-4_0441]

29. 4a-hydroxytetrahydrobiopterin hydro-lyase, EC 4.2.1.96
   4a-Hydroxytetrahydrobiopterin <-> H2O + Dihydrobiopterin  (cytosol)
   Genes: COBRAProtein540 [PAS_chr1-4_0110]

30. 3-deoxy-D-arabino-heptulosonate 7-phosphate synthetase, EC 2.5.1.54
   H2O + Phosphoenolpyruvate + D-Erythrose 4-phosphate -> Phosphate + 2-Dehydro-3-deoxy-D-arabino-heptonate 7-phosphate  (cytosol)
   Genes: COBRAProtein744 [PAS_chr1-4_0218] or COBRAProtein746 [PAS_chr3_0936] or COBRAProtein745 [PAS_chr2-1_0473]

31. 3-dehydroquinate synthase, EC 4.2.3.4
   2-Dehydro-3-deoxy-D-arabino-heptonate 7-phosphate -> Phosphate + 3-Dehydroquinate  (cytosol)
   Genes: COBRAProtein751 [PAS_chr3_0506]

32. 3-dehydroquinate dehydratase, irreversible, EC 4.2.1.10
   3-Dehydroquinate -> H2O + 3-Dehydroshikimate  (cytosol)
   Genes: COBRAProtein751 [PAS_chr3_0506]

33. shikimate dehydrogenase, EC 1.1.1.25
   H+ + NADPH + 3-Dehydroshikimate -> NADP + Shikimate  (cytosol)
   Genes: COBRAProtein751 [PAS_chr3_0506]

34. shikimate kinase, EC 2.7.1.71
   ATP + Shikimate -> H+ + ADP + Shikimate 5-phosphate  (cytosol)
   Genes: COBRAProtein751 [PAS_chr3_0506]

35. 3-phosphoshikimate 1-carboxyvinyltransferase, irreversible, EC 2.5.1.19
   Phosphoenolpyruvate + Shikimate 5-phosphate -> Phosphate + 5-O-(1-Carboxyvinyl)-3-phosphoshikimate  (cytosol)
   Genes: COBRAProtein751 [PAS_chr3_0506]

36. chorismate synthase, EC 4.2.3.5
   5-O-(1-Carboxyvinyl)-3-phosphoshikimate -> Phosphate + chorismate  (cytosol)
   Genes: COBRAProtein723 [PAS_chr2-1_0637]

37. chorismate mutase, EC 5.4.99.5
   chorismate -> Prephenate  (cytosol)
   Genes: COBRAProtein722 [PAS_chr4_0437] or COBRAProtein721 [PAS_chr4_0050]

38. prephenate dehydrogenase, EC 1.3.1.12
   NAD+ + Prephenate -> CO2 + NADH + 3-(4-Hydroxyphenyl)pyruvate  (cytosol)

39. prephenate dehydrogenase (NADP), EC 1.3.1.13
   NADP + Prephenate -> CO2 + NADPH + 3-(4-Hydroxyphenyl)pyruvate  (cytosol)
   Genes: COBRAProtein902 [PAS_chr2-2_0317]

40. prephenate dehydratase, EC 4.2.1.51
   H+ + Prephenate -> H2O + CO2 + Phenylpyruvate  (cytosol)
   Genes: COBRAProtein722 [PAS_chr4_0437]

41. nitrilase, EC 3.5.5.1
   2 H2O + Indole-3-acetonitrile -> Ammonium + Indole-3-acetate  (cytosol)
   Genes: COBRAProtein238 [PAS_chr2-1_0037] or COBRAProtein239 [PAS_chr2-2_0070] or COBRAProtein240 [PAS_chr3_0743]

42. aminomuconate-semialdehyde dehydrogenase, EC 1.2.1.32
   H2O + NAD+ + 2-Aminomuconate semialdehyde -> 2 H+ + NADH + 2-Aminomuconate  (cytosol)

43. 2-aminomuconate reductase, EC 1.5.1.-
   H2O + H+ + NADH + 2-Aminomuconate -> Ammonium + NAD+ + 2-Oxoadipate  (cytosol)

44. L-Formylkynurenine hydrolase, EC 3.7.1.3
   H2O + L-Formylkynurenine -> H+ + L-Alanine + Formylanthranilate  (cytosol)
   Genes: COBRAProtein413 [PAS_chr3_1194]

45. N-Formylanthranilate amidohydrolase, EC 3.5.1.10
   H2O + Formylanthranilate -> H+ + Formate + Anthranilate  (cytosol)

46. anthranilate phosphoribosyltransferase, EC 2.4.2.18
   5-Phospho-alpha-D-ribose 1-diphosphate + Anthranilate -> Diphosphate + N-(5-Phospho-D-ribosyl)anthranilate  (cytosol)
   Genes: COBRAProtein671 [PAS_chr4_0294]

47. phosphoribosylanthranilate isomerase (irreversible), EC 5.3.1.24
   N-(5-Phospho-D-ribosyl)anthranilate -> 1-(2-Carboxyphenylamino)-1-deoxy-D-ribulose 5-phosphate  (cytosol)
   Genes: COBRAProtein905 [PAS_chr1-3_0029]

48. indole-3-glycerol-phosphate synthase, EC 4.1.1.48
   H+ + 1-(2-Carboxyphenylamino)-1-deoxy-D-ribulose 5-phosphate -> H2O + CO2 + C'-(3-Indolyl)-glycerol 3-phosphate  (cytosol)
   Genes: COBRAProtein673 [PAS_chr3_0962]

49. tryptophan synthase (indoleglycerol phosphate), EC 4.2.1.20
   C'-(3-Indolyl)-glycerol 3-phosphate -> Indole + Glyceraldehyde 3-phosphate  (cytosol)
   Genes: COBRAProtein493 [PAS_chr3_0634] or COBRAProtein492 [PAS_chr2-1_0679]

50. tryptophan synthase (indole), EC 4.2.1.20
   L-Serine + Indole -> H2O + L-Tryptophan  (cytosol)
   Genes: COBRAProtein493 [PAS_chr3_0634] or COBRAProtein492 [PAS_chr2-1_0679]

51. L-tryptophan:oxygen 2-oxidoreductase (decarboxylating), EC 1.13.12.3
   Oxygen + L-Tryptophan -> H2O + CO2 + Indole-3-acetamide  (cytosol)

52. amidase, EC 3.5.1.4
   H2O + Indole-3-acetamide -> Ammonium + Indole-3-acetate  (cytosol)
   Genes: COBRAProtein140 [PAS_chr3_0283]

53. L-Tryptophan:oxygen 2,3-oxidoreductase (decyclizing), EC 1.13.11.11, 1.13.11.52
   Oxygen + L-Tryptophan -> L-Formylkynurenine  (cytosol)
   Genes: COBRAProtein965 [PAS_chr1-4_0083]

54. N-Formyl-L-kynurenine amidohydrolase, EC 3.5.1.9
   H2O + L-Formylkynurenine -> H+ + Formate + L-Kynurenine  (cytosol)
   Genes: COBRAProtein412 [PAS_chr3_1132]

55. kynureninase, EC 3.7.1.3
   H2O + L-Kynurenine -> H+ + L-Alanine + Anthranilate  (cytosol)
   Genes: COBRAProtein413 [PAS_chr3_1194]

56. kynurenine 3-monooxygenase, EC 1.14.13.9
   H+ + Oxygen + NADPH + L-Kynurenine -> H2O + NADP + 3-Hydroxy-L-kynurenine  (cytosol)
   Genes: COBRAProtein831 [PAS_chr4_0830]

57. 3-Hydroxy-L-kynurenine hydrolase, EC 3.7.1.3
   H2O + 3-Hydroxy-L-kynurenine -> L-Alanine + 3-Hydroxyanthranilate  (cytosol)
   Genes: COBRAProtein413 [PAS_chr3_1194]

58. 3-hydroxyanthranilate 3,4-dioxygenase, EC 1.13.11.6
   Oxygen + 3-Hydroxyanthranilate -> H+ + 2-Amino-3-carboxymuconate semialdehyde  (cytosol)
   Genes: COBRAProtein637 [PAS_chr2-2_0311]

59. picolinic acid decarboxylase, EC 4.1.1.45
   H+ + 2-Amino-3-carboxymuconate semialdehyde -> CO2 + 2-Aminomuconate semialdehyde  (cytosol)

60. Transferases, EC 2.5.1.-
   Acetate + Indole -> 2 H+ + Indole-3-acetate  (cytosol) Closed in the default model.

61. tryptophan synthase (indoleglycerol phosphate), EC 4.2.1.20
   L-Serine + C'-(3-Indolyl)-glycerol 3-phosphate -> H2O + L-Tryptophan + Glyceraldehyde 3-phosphate  (cytosol)
   Genes: COBRAProtein493 [PAS_chr3_0634] or COBRAProtein492 [PAS_chr2-1_0679]

Subsystem: Tyrosine, Tryptophan, and Phenylalanine Metabolism